Organism: Oceanobacillus iheyensis (strain DSM 14371 / CIP 107618 / JCM 11309 / KCTC 3954 / HTE831)

Sub-pathway: L-tryptophan from chorismate
Step 2 of 5: Anthranilate phosphoribosyltransferase, gene trpD (OB0525), UniProt Q8ESU1, EC 2.4.2.18
  N-(5-phospho-beta-D-ribosyl)anthranilate + diphosphate = 5-phospho-alpha-D-ribose 1-diphosphate + anthranilate [RHEA:11768]
  Cofactors: Mg(2+)
  Function: Catalyzes the transfer of the phosphoribosyl group of 5-phosphorylribose-1-pyrophosphate (PRPP) to anthranilate to yield N-(5'-phosphoribosyl)-anthranilate (PRA).
  Evidence for the pathway: by sequence model
Step 3 of 5: N-(5'-phosphoribosyl)anthranilate isomerase, gene trpF (OB0523), UniProt Q8ESU3, EC 5.3.1.24
  N-(5-phospho-beta-D-ribosyl)anthranilate = 1-(2-carboxyphenylamino)-1-deoxy-D-ribulose 5-phosphate [RHEA:21540]
  Evidence for the pathway: by sequence model
Step 4 of 5: Indole-3-glycerol phosphate synthase, gene trpC (OB0524), UniProt Q8ESU2, EC 4.1.1.48
  1-(2-carboxyphenylamino)-1-deoxy-D-ribulose 5-phosphate + H(+) = (1S,2R)-1-C-(indol-3-yl)glycerol 3-phosphate + CO2 + H2O [RHEA:23476]
  Evidence for the pathway: by sequence model
Step 5 of 5: Tryptophan synthase alpha chain, gene trpA (OB0521), UniProt Q8ESU5, EC 4.2.1.20
  (1S,2R)-1-C-(indol-3-yl)glycerol 3-phosphate + L-serine = D-glyceraldehyde 3-phosphate + L-tryptophan + H2O [RHEA:10532]
  Evidence for the pathway: by sequence model
Step 5 of 5: Tryptophan synthase beta chain, gene trpB (OB0522), UniProt Q8ESU4, EC 4.2.1.20
  (1S,2R)-1-C-(indol-3-yl)glycerol 3-phosphate + L-serine = D-glyceraldehyde 3-phosphate + L-tryptophan + H2O [RHEA:10532]
  Cofactors: pyridoxal 5'-phosphate
  Evidence for the pathway: by sequence model

Pathway: L-tryptophan biosynthesis (amino-acid biosynthesis) in Oceanobacillus iheyensis (strain DSM 14371 / CIP 107618 / JCM 11309 / KCTC 3954 / HTE831).
